Mis12 (MGI:MGI:1914389)
Organism: Mus musculus
Type: Gene Ontology causal activity model

Annotated activities:
- Mis12 acts causally upstream of or within chromosome segregation [sequence orthology: GO_REF:0000008]
- Mis12 has no recorded molecular function [no data found: GO_REF:0000015]
Other statements:
- Mis12 (located in chromosome, centromeric region) [sequence orthology: GO_REF:0000008]